MNXR110822: R07114

Reaction: S-(Formylmethyl)glutathione (MNXM1103518) = thiodiacetic acid (MNXM13033)
Not balanced or not checked.
Compounds:
- S-(Formylmethyl)glutathione (MNXM1103518; chebi:34962), C12H19N3O7S, charge 0, SMILES N[C@@H](CCC(=O)N[C@@H](CSCC=O)C(=O)NCC(=O)O)C(=O)O
- thiodiacetic acid (MNXM13033; chebi:35012), C4H6O4S, charge 0, SMILES O=C(O)CSCC(=O)O

The same reaction in each source database:
- KEGG R07114: S-(Formylmethyl)glutathione <=> Thiodiacetic acid
- ModelSEED rxn04917 (R07114): S-(Formylmethyl)glutathione = Thiodiacetic acid
